MNXR168669: reaction in the MetaNetX namespace

Reaction: (9Z)-octadecenoate (MNXM1364393) + N-hexadecanoyl-1-(9Z-octadecenoyl)-sn-glycero-3-phosphoethanolamine (MNXM146041) + H(+) (MNXM1) = N-hexadecanoyl-1,2-di-(9Z-octadecenoyl)-sn-glycero-3-phosphoethanolamine (MNXM145608) + H2O (WATER)
Mass and charge balanced.
Compounds:
- (9Z)-octadecenoate (MNXM1364393; chebi:30823), C18H33O2, charge -1, SMILES CCCCCCCC/C=C\CCCCCCCC(=O)[O-]
- N-hexadecanoyl-1-(9Z-octadecenoyl)-sn-glycero-3-phosphoethanolamine (MNXM146041; chebi:85217), C39H75NO8P, charge -1, SMILES CCCCCCCC/C=C\CCCCCCCC(=O)OC[C@@H](O)COP(=O)([O-])OCCNC(=O)CCCCCCCCCCCCCCC
- H(+) (MNXM1; mnx:PROTON), H, charge 1, SMILES [H+]
- N-hexadecanoyl-1,2-di-(9Z-octadecenoyl)-sn-glycero-3-phosphoethanolamine (MNXM145608; chebi:78097), C57H107NO9P, charge -1, SMILES CCCCCCCC/C=C\CCCCCCCC(=O)OC[C@H](COP(=O)([O-])OCCNC(=O)CCCCCCCCCCCCCCC)OC(=O)CCCCCCC/C=C\CCCCCCCC
- H2O (WATER; mnx:WATER), H2O, charge 0, SMILES [H]O[H]

The same reaction in each source database:
- Rhea 45424: N-hexadecanoyl-1,2-di-(9Z-octadecenoyl)-sn-glycero-3-phosphoethanolamine + H2O = N-hexadecanoyl-1-(9Z-octadecenoyl)-sn-glycero-3-phosphoethanolamine + (9Z)-octadecenoate + H(+)
